EC 2.7.6.1: ribose-phosphate diphosphokinase (BRENDA) (part 4 of 6)
Reaction: ATP + D-ribose 5-phosphate = AMP + 5-phospho-alpha-D-ribose 1-diphosphate

kcat:
- 0.43 s-1 for D-ribose 5-phosphate (pH 8.0, 75°C); Thermus thermophilus [Esipov 2016]
- 0.53 s-1 for ATP (pH 8.0, 75°C); Thermus thermophilus [Esipov 2016]
- 0.66 s-1 for ATP (in 50 mM Tris-HCl pH 8.0, at 25°C); Mycobacterium tuberculosis [Breda 2012]
- 12 s-1 for ATP (pH 8.0, 75°C); Thermus thermophilus [Esipov 2016]
- 13 s-1 for D-ribose 5-phosphate (pH 8.0, 75°C); Thermus thermophilus [Esipov 2016]
- 311 s-1 for D-ribose 5-phosphate (pH 10.5, 55°C, recombinant enzyme); Pyrobaculum calidifontis [Bibi 2016]
- 34.6 s-1 for Mg-ATP2- (in the presence of 5 mM Mg2+, in 50 mM potassium phosphate pH 8.0, at 37°C); Mycobacterium tuberculosis [Lucarelli 2010]
- 35.1 s-1 for D-ribose 5-phosphate (in the presence of 5 mM Mg2+, in 50 mM potassium phosphate pH 8.0, at 37°C); Mycobacterium tuberculosis [Lucarelli 2010]
- 35.5 s-1 for Mg-ATP2- (in the absence of free Mg2+ or Mn2+, in 50 mM potassium phosphate pH 8.0, at 37°C); Mycobacterium tuberculosis [Lucarelli 2010]
- 37 s-1 for D-ribose 5-phosphate (in the absence of Mg2+ or Mn2+, in 50 mM potassium phosphate pH 8.0, at 37°C); Mycobacterium tuberculosis [Lucarelli 2010]
- 44.3 s-1 for Mg-ATP2- (in the presence of 5 mM Mn2+, in 50 mM potassium phosphate pH 8.0, at 37°C); Mycobacterium tuberculosis [Lucarelli 2010]
- 44.7 s-1 for D-ribose 5-phosphate (in the presence of 5 mM Mn2+, in 50 mM potassium phosphate pH 8.0, at 37°C); Mycobacterium tuberculosis [Lucarelli 2010]
- 45.1 s-1 for Mn-ATP2- (in the presence of 5 mM Mn2+, in 50 mM potassium phosphate pH 8.0, at 37°C); Mycobacterium tuberculosis [Lucarelli 2010]
- 46.3 s-1 for Mn-ATP2- (in the absence of free Mg2+ or Mn2+, in 50 mM potassium phosphate pH 8.0, at 37°C); Mycobacterium tuberculosis [Lucarelli 2010]
- 60.68 s-1 for D-ribose 5-phosphate (cosubstrate ATP, in 50 mM Tris-HCl pH 8.0, at 25°C); Mycobacterium tuberculosis [Breda 2012]
- 77.6 s-1 for D-ribose 5-phosphate (pH 7.5, 25°C); Mycolicibacterium smegmatis [Donini 2017]
- 83.5 s-1 for ATP (pH 7.5, 25°C); Mycolicibacterium smegmatis [Donini 2017]

kcat/KM:
- 1315 mM-1 s-1 for D-ribose 5-phosphate (pH 7.5, 25°C); Mycolicibacterium smegmatis [Donini 2017]
- 14 mM-1 s-1 for ATP (pH 8.0, 75°C); Thermus thermophilus [Esipov 2016]
- 1439 mM-1 s-1 for ATP (Hill coefficient 1.7, pH 7.5, 25°C); Mycolicibacterium smegmatis [Donini 2017]
- 26 mM-1 s-1 for ATP (in 50 mM Tris-HCl pH 8.0, at 25°C); Mycobacterium tuberculosis [Breda 2012]
- 39 mM-1 s-1 for D-ribose 5-phosphate (pH 8.0, 75°C); Thermus thermophilus [Esipov 2016]
- 390 mM-1 s-1 for D-ribose 5-phosphate (pH 8.0, 75°C); Thermus thermophilus [Esipov 2016]
- 501.4 mM-1 s-1 for D-ribose 5-phosphate (in the presence of 5 mM Mg2+, in 50 mM potassium phosphate pH 8.0, at 37°C); Mycobacterium tuberculosis [Lucarelli 2010]
- 5183 mM-1 s-1 for D-ribose 5-phosphate (pH 10.5, 55°C, recombinant enzyme); Pyrobaculum calidifontis [Bibi 2016]
- 521 mM-1 s-1 for D-ribose 5-phosphate (in the absence of Mg2+ or Mn2+, in 50 mM potassium phosphate pH 8.0, at 37°C); Mycobacterium tuberculosis [Lucarelli 2010]
- 59 mM-1 s-1 for D-ribose 5-phosphate (cosubstrate ATP, in 50 mM Tris-HCl pH 8.0, at 25°C); Mycobacterium tuberculosis [Breda 2012]
- 7430 mM-1 s-1 for D-ribose 5-phosphate (at pH 7.5 and 37°C); Mycobacterium tuberculosis [Alderwick 2011]
- 745 mM-1 s-1 for D-ribose 5-phosphate (in the presence of 5 mM Mn2+, in 50 mM potassium phosphate pH 8.0, at 37°C); Mycobacterium tuberculosis [Lucarelli 2010]
- 960 mM-1 s-1 for ATP (pH 8.0, 75°C); Thermus thermophilus [Esipov 2016]

Specific activity:
- 10fold greater in cytosol than in the particulate fraction; Spinacia oleracea [Ashihara 1977]
- 26.8 U/mg protein, purified enzyme, 400fold to 450fold the activity of crude extract; Salmonella enterica subsp. enterica serovar Typhimurium [Switzer 1969]
- 33400 U/mg and 46200 U/mg for PRSI and PRSII purified isoenzymes, respectively; Rattus norvegicus [Tatibana 1995]
- purified enzyme has an activity of 7280 U/mg; Rattus norvegicus [Tatibana 1995]
- the enzyme activity rises at the start of the S phase of the cell cycle, apparently in association with the rate of DNA synthesis; Homo sapiens [Okada 1998]
- the specific activity of the catalytic subunit is lower in the complexes where the amount of PRPP synthetase-associated protein of 39000 Da, PAP39, is higher. Increasing amounts of PAP39 have strong inhibitory effects on the catalytic activity; Rattus norvegicus [Ishijima 1997]
- 0.001 µmol/min/mg (mitochondria preparation); Spinacia oleracea [Krath 1999]
- 0.004 µmol/min/mg (chloroplast preparation); Spinacia oleracea [Krath 1999]
- 0.008 µmol/min/mg; Rattus norvegicus [Green 1973]
- 0.01 µmol/min/mg (wild-type strain); Eremothecium gossypii [Jimenez 2008]
- 0.011-0.012 µmol/min/mg (mutant strain GPD-PRS2,4, engineered gene AGR371C); Eremothecium gossypii [Jimenez 2008]
- 0.014 µmol/min/mg (isoenzyme PRS1, without phosphate and ADP); Spinacia oleracea [Krath 1999]
- 0.016 µmol/min/mg (mutant enzyme G209V, at pH 7.5 and 37°C); Salmonella enterica [Koenigsknecht 2010]
- 0.017-0.018 µmol/min/mg (mutant strain GPD-PRS3, engineered gene AGL080C); Eremothecium gossypii [Jimenez 2008]
- 0.018 µmol/min/mg (isoenzyme PRS2, in the presence of phosphate 50 mM, and ADP 1 mM); Spinacia oleracea [Krath 1999]
- 0.025 µmol/min/mg (isoenzyme PRS2, without phosphate and ADP); Spinacia oleracea [Krath 1999]
- 0.027 µmol/min/mg (mutant enzyme D224A, at pH 7.5 and 37°C); Salmonella enterica [Koenigsknecht 2010]
- 0.028 µmol/min/mg (crude extract, in 50 mM Tris-HCl pH 8.0, at 25°C); Mycobacterium tuberculosis [Breda 2012]
- 0.032 µmol/min/mg (mutant enzyme G50D, at pH 7.5 and 37°C); Salmonella enterica [Koenigsknecht 2010]
- 0.041 µmol/min/mg (mutant enzyme E306K, at pH 7.5 and 37°C); Salmonella enterica [Koenigsknecht 2010]
- 0.054 µmol/min/mg (mutant enzyme A181D, at pH 7.5 and 37°C); Salmonella enterica [Koenigsknecht 2010]
- 0.072 µmol/min/mg (isoenzyme PRS4, in the presence of phosphate 50 mM, and ADP 1 mM); Spinacia oleracea [Krath 1999]
- 0.074 µmol/min/mg (isoenzyme PRS1, in the presence of phosphate 50 mM, and ADP 1 mM); Spinacia oleracea [Krath 1999]
- 0.08 µmol/min/mg (isoenzyme PRS4, in the presence of phosphate 50 mM, without ADP); Spinacia oleracea [Krath 1999]
- 0.089 µmol/min/mg (isoenzyme PRS4, without phosphate and ADP); Spinacia oleracea [Krath 1999]
- 0.094 µmol/min/mg (wild type enzyme, at pH 7.5 and 37°C); Salmonella enterica [Koenigsknecht 2010]
- 0.099 µmol/min/mg (isoenzyme PRS4, in the presence of ADP 1 mM, without phosphate); Spinacia oleracea [Krath 1999]
- 0.14 µmol/min/mg (isoenzyme PRS2, in the presence of phosphate 50 mM, without ADP); Spinacia oleracea [Krath 1999]
- 0.191 µmol/min/mg (isoenzyme PRS1, in the presence of phosphate 50 mM, without ADP); Spinacia oleracea [Krath 1999]
- 0.88 µmol/min/mg (isoenzyme PRS3, in the presence of phosphate 50 mM, and ADP 1 mM); Spinacia oleracea [Krath 1999]
- 0.884 µmol/min/mg (isoenzyme PRS3, in the presence of ADP 1 mM, without phosphate); Spinacia oleracea [Krath 1999]
- 1.05 µmol/min/mg; Rattus norvegicus [Roth 1978]
- 1.06 µmol/min/mg (isoenzyme PRS3, in the presence of phosphate 50 mM, without ADP); Spinacia oleracea [Krath 1999]
- 1.16 µmol/min/mg (after 41.4fold purification, in 50 mM Tris-HCl pH 8.0, at 25°C); Mycobacterium tuberculosis [Breda 2012]
- 1.26 µmol/min/mg (isoenzyme PRS3, without phosphate and ADP); Spinacia oleracea [Krath 1999]
- 10.4 µmol/min/mg (liver enzyme complex with PAP39 and PRS at a mass ratio of 0.34); Rattus norvegicus [Ishijima 1997]
- 13.1 µmol/min/mg; Spinacia oleracea [Krath 2001b]
- 130 µmol/min/mg; Salmonella enterica subsp. enterica serovar Typhimurium [Switzer 1978]
- 16.2 µmol/min/mg (native enzyme from liver, pH 8.6); Rattus norvegicus [Sonoda 1997]
- 190 µmol/min/mg (30fold to 50fold more activity in the cloned enzyme than in the enzyme from the wild-type cells); Bacillus subtilis [Arnvig 1990]
- 2.45 µmol/min/mg (native enzyme from liver, reverse reaction, pH 8.6); Rattus norvegicus [Sonoda 1997]
- 20.5-21.2 µmol/min/mg (values from lymphoblasts extracts from normal and PRS catalytic superactivity affected patients); Homo sapiens [Becker 1996]
- 22.2-29.9 µmol/min/mg (values from fibroblast extracts from normal and PRS catalytic superactivity affected patients); Homo sapiens [Becker 1996]
- 25 µmol/min/mg (isoenzyme PRSI); Homo sapiens [Nosal 1993]
- 25.7 µmol/min/mg (isoenzyme PRSI); Rattus norvegicus [Ishijima 1991]
- 3.59 µmol/min/mg (native enzyme from liver, reverse reaction, pH 7.4); Rattus norvegicus [Sonoda 1997]
- 3.65 µmol/min/mg (wild type enzyme); Homo sapiens [Becker 1975]
- 34.5 µmol/min/mg (isoenzyme PRSII); Rattus norvegicus [Ishijima 1991]
- 35.7 µmol/min/mg (isoenzyme PRSII); Homo sapiens [Nosal 1993]
- 39.1 µmol/min/mg (isoenzyme rPRSI, pH 8.6); Rattus norvegicus [Sonoda 1997]
- 4.24 µmol/min/mg (isoenzyme rPRSII, reverse reaction, pH 8.6); Rattus norvegicus [Sonoda 1997]
- 4.5 µmol/min/mg (isoenzyme rPRSI, reverse reaction, pH 8.6); Rattus norvegicus [Sonoda 1997]
- 440 µmol/min/mg; [Bacillus] caldolyticus [Hove-Jensen 2004a]
- 480 µmol/min/mg (pH 10.5, 55°C, purified recombinant enzyme); Pyrobaculum calidifontis [Bibi 2016]
- 7.28 µmol/min/mg; Rattus norvegicus [Kita 1989]
- 7.48 µmol/min/mg (isoenzyme rPRSI, reverse reaction, pH 7.4); Rattus norvegicus [Sonoda 1997]
- 8.04 µmol/min/mg (isoenzyme rPRSII, reverse reaction, pH 7.4); Rattus norvegicus [Sonoda 1997]
- 8.17 µmol/min/mg (mutant enzyme); Homo sapiens [Becker 1975]
- 8.3 µmol/min/mg (isoenzyme rPRSII, pH 8.6); Rattus norvegicus [Sonoda 1997]

Function:
- evolution (the enzyme belongs to the phosphoribosyl diphosphate synthetase family, enzymes of this family are widespread in different eukaryotic and prokaryotic organisms and are involved in a number of important biochemical processes associated with purine and pyrimidine metabolism); Escherichia coli [Timofeev 2015]
- malfunction (the reduction of enzyme activity causes both premature and hyperseptation); Aspergillus nidulans [Zhong 2012]
- physiological function (PRS4 interacts in vivo with anaphase promoting complex/cyclosome subunit 10 (APC10)); Hevea brasiliensis [Yu 2017]
- physiological function (deletion of PrsA has no detectable effect on cellular morphology compared to that of the parental wild-type strain and PrsA is not required during hyphal elongation); Aspergillus nidulans [Jiang 2017]
- physiological function (genome contains three PRPP synthase-homologous genes (PrsA, PrsB and PrsC).PrsB and PrsC are auxotrophic genes. The mRNA levels of PrsA, prsB and PrsC are dynamic during germination, hyphal growth and sporulation and show abundant expression during the vigorous hyphal growth. Inhibiting the expression of PrsB or prsC produces more effects on the total PRPP synthetase activity than inhibiting PrsA. The constitutive overexpression of PrsA or PrsC can rescue the defective phenotype of the PrsB-absent strain); Aspergillus nidulans [Jiang 2017]
- physiological function (isoform Prps1a mutants display defects in the eye, the neuromast hair cells, and in pigmentation. Isoforms Prps1a/Prps1B double mutants at 5 days post fertilization have dysmorphic craniofacial features and very small eyes. Beyond the reduction in iridophores seen in the Prps1a homozygous mutants, the double mutants also display a reduction of melanocytes in both the head and the eyes late the first day after fertilization. The double mutant shows a dramatic reduction in body size with the majority of fish having a life span shorter than 40 days. Double mutant fish diplay a reduced number of inner ear hair cells and abnormal motor neuron development); Danio rerio [Pei 2016]
- physiological function (isoform Prps1b mutants show no overt phenotype. Mutant fish survive to adulthood, have a normal life span, and are able to normally reproduce. Isoforms Prps1a/Prps1B double mutants at 5 days post fertilization have dysmorphic craniofacial features and very small eyes. Beyond the reduction in iridophores seen in the Prps1a homozygous mutants, the double mutants also display a reduction of melanocytes in both the head and the eyes late the first day after fertilization. The double mutant shows a dramatic reduction in body size with the majority of fish having a life span shorter than 40 days. Double mutant fish diplay a reduced number of inner ear hair cells and abnormal motor neuron development); Danio rerio [Pei 2016]
- physiological function (normal cytokinesis is dependent on a normal level of enzyme activity. The enzyme is required for the proper timing of septation); Aspergillus nidulans [Zhong 2012]
- physiological function (ribose-5-phosphate diphosphokinase catalyzes the transfer of pyrophosphoryl group from ATP to C1 hydroxyl group of ribose-5-phosphate resulting in the production of AMP and phosphoribosyl diphosphate, the latter plays a central role in several processes of life, including the synthesis of nucleotides, co-enzyme NAD+, and amino acids histidine and tryptophan); Pyrobaculum calidifontis [Bibi 2016]
- physiological function (the enzyme is crucial for mycobacterial cell wall biosynthesis); Mycobacterium tuberculosis [Lucarelli 2010]
- physiological function (the enzyme produces 5-phosphoribosyl diphosphate which is an essential metabolite and an allosteric regulator in the de novo and salvage pathways of the biosynthesis of purine and pyrimidine nucleotides, pyrimidine-containing enzyme cofactors, and the amino acids histidine and tryptophan. Due to the key role of the enzyme in cell metabolism, the activity of these enzymes is tightly regulated by an excess of the substrate via feedback inhibition, as well as by allosteric interactions through the binding of ADP or GDP molecules in a special site between the subunits of the enzyme); Escherichia coli [Timofeev 2015]
- physiological function (the increased expression level of ribose-phosphate pyrophosphokinase 1 plays roles in the regulation of deltamethrin resistance); Culex pipiens [Hong 2013]

Expression:
- down-regulated (the amount of HbPRS4 transcript is decreased after mechanical wounding and abscisic acid treatments); Hevea brasiliensis [Yu 2017]
- up-regulated (expression level of PRS4 is significantly induced by the proteasome inhibitor MG132 treatment. PRS4 transcript level in the latex is significantly upregulated by ethephon and methyl jasmonate treatments); Hevea brasiliensis [Yu 2017]

Localisation:
- brush border (intestinal mucosa); Rattus norvegicus [Tatibana 1995]
- chloroplast; Spinacia oleracea [Krath 1999]
- cytoplasm; Mycobacterium tuberculosis [Alderwick 2011]
- cytosol; Aspergillus nidulans [Jiang 2017]
- cytosol (60% of the total activity, fractionation by discontinuous sucrose density gradient centrifugation); Rattus norvegicus [Tatibana 1995]
- cytosol (also known as latex in specialized cells); Hevea brasiliensis [Gallois 1997]
- cytosol (more than 95% of the total activity); Spinacia oleracea [Ashihara 1977]
- microsome (30% of the total activity, fractionation by discontinuous sucrose density gradient centrifugation); Rattus norvegicus [Tatibana 1995]
- mitochondrion; Spinacia oleracea [Krath 1999]
- mitochondrion (80% of the liver enzyme is found in the mitochondria); Columba sp. [Switzer 1974]
- nucleus (15% of the liver enzyme is found in the nucleus); Columba sp. [Switzer 1974]

Source tissue:
- isoform Prps1b displays a low level of expression at 1 hour post fertilization. A dramatic increase of expression is detected from 5 h post fertilization. The expression decreases and is maintained at a lower level until at 40 days post fertilization as the fish enter a juvenile age; Danio rerio [Pei 2016]
- isoform Prps1b displays a modest change in the level of expression with the highest expression detected at 1 h post fertilization and a lower level present and maintained at other ages; Danio rerio [Pei 2016]
- adipose tissue (isoenzymes PRSI and PRSII); Rattus norvegicus [Tatibana 1995]
- adrenal gland (isoenzyme PRSI); Rattus norvegicus [Tatibana 1995]
- bark (preferential expression); Hevea brasiliensis [Yu 2017]
- brain (high expression level in embryonic brain); Danio rerio [Pei 2016]
- brain (isoenzyme PRSI); Rattus norvegicus [Tatibana 1995]
- C6/36 cell; Culex pipiens [Hong 2013]
- cell culture (optimal growth temperature of Pyrobaculum calidifontis is between 90°C and 95°C); Pyrobaculum calidifontis [Bibi 2016]
- ear (high expression level in inner ear); Danio rerio [Pei 2016]
- EBV-LCL cell; Homo sapiens [de Brouwer 2007]
- Ehrlich ascites carcinoma cell (tumor cell line); Mus musculus [Switzer 1974]
- embryo (high expression level in embryonic brain); Danio rerio [Pei 2016]
- erythrocyte; Homo sapiens [Switzer 1974, Fox 1972, Balzarini 1995, Becker 2001, Tatibana 1995, de Brouwer 2007, Moran 2012]
- erythrocyte (from normal patients and patients with excessive activity of the enzyme); Homo sapiens [Becker 1975]
- fibroblast; Homo sapiens [de Brouwer 2007, Moran 2012]
- fibroblast cell line (fetal, RSa cells, UV sensitive clonal cells); Homo sapiens [Okada 1998]
- fibroblast cell line (initiated from normal skin biopsies); Homo sapiens [Becker 1996]
- glioblastoma cell (cell line); Homo sapiens [Tatibana 1995]
- hematopoietic system (high expression level in caudal hematopoietic tissue); Danio rerio [Pei 2016]
- HTC cell (cell line of rat hepatoma cells in continuous culture, clone MAU V with an inreased ability to salvage exogenous purines); Rattus norvegicus [Green 1973]
- JURKAT cell; Homo sapiens [Kaida 2005]
- larva; Culex pipiens [Hong 2013]
- laticifer; Hevea brasiliensis [Gallois 1997]
- leaf; Spinacia oleracea [Ashihara 1977]
- liver; Gallus gallus, Mus musculus, Rattus norvegicus, Columba sp. [Switzer 1974, Roth 1978, Ishijima 1991, Roth 1974, Kita 1989, Balzarini 1995, Sonoda 1997, Tatibana 1995]
- lung (isoenzyme PRSII); Rattus norvegicus [Tatibana 1995]
- lymphoblast; Homo sapiens [Becker 1996]
- muscle; Ophiodon elongatus [Switzer 1974]
- retina; Bos taurus [Kian 1999]
- spleen (isoenzyme PRSII); Rattus norvegicus [Tatibana 1995]
- testis (isoenzymes PRSI and PRSII); Rattus norvegicus [Tatibana 1995]
- thymus (isoenzymes PRSI and PRSII); Rattus norvegicus [Tatibana 1995]

Variants:
- construction of engineered AGR371C and AGL080C mutant strains, which show increased riboflavin synthesis compared to the wild-type strain; Eremothecium gossypii [Jimenez 2008]
- mutations in PRPS1 cause hereditary peripheral neuropathy with hearing loss and optic neuropathy, more; Homo sapiens [Kim 2007]
- overexpression of wild-type and mutant enzymes via Agrobacterium tumefaciens-mediated gene transfer in Arabidopsis thaliana and Nicotiana tabacum seedlings leads to increased phosphoribosyl pyrophosphate synthetase, PRS, activity in both transgenic plants and to a substantial increase in biomass accumulation under different standardized growth conditions. Growth enhancement is accompanied by significant changes in the amount of sugars and other metabolites, phenotypes, overview. Seed composition is unchanged in plants with ectopic expression of heterologous PRS activity in the cytosol, metabolite analysis reveals a negative correlation of sucrose content with biomass accumulation. Recycling of nucleobases is increased in Arabidopsis thaliana seedlings with higher PRS activity; Eremothecium gossypii [Koslowsky 2008]
- A181D (the mutant shows reduced specific activity compared to the wild type enzyme); Salmonella enterica [Koenigsknecht 2010]
- D224A (the mutant shows reduced specific activity compared to the wild type enzyme); Salmonella enterica [Koenigsknecht 2010]
- D58H (the mutant exhibits nearly identical sensitivity to ADP and GDP as the wild-type protein and has a notably greater phosphate requirement for activation); Bacillus amyloliquefaciens [Zakataeva 2012]
- E206A (KM-value for ATP is 2.5fold higher than wild-type value); Bacillus subtilis [Hove-Jensen 2005]
- E306K (the mutant shows reduced specific activity compared to the wild type enzyme); Salmonella enterica [Koenigsknecht 2010]
- E43D (naturally occuring mutation causes the Rosenberg-Chutorian syndrome, the disease locus CMTX5 is situated on the chromosome band Xq21.32-q24); Homo sapiens [Kim 2007]
- G209V (the mutant shows 45fold reduced specific activity compared to the wild type enzyme); Salmonella enterica [Koenigsknecht 2010]
- G50D (the mutant shows reduced specific activity compared to the wild type enzyme); Salmonella enterica [Koenigsknecht 2010]
- K197A (maximal velocity is reduced more than 30000fold compared to wild-type enzyme. The KM-values for ATP and ribose 5-phosphate are unchanged); Bacillus subtilis [Hove-Jensen 2005]
- L135I (the mutation releases the enzyme from ADP and GDP inhibition and significantly increases its sensitivity to inorganic phosphate activation); Bacillus amyloliquefaciens [Zakataeva 2012]
- M208A (KM-value for ATP is 1.2fold higher than wild-type value); Bacillus subtilis [Hove-Jensen 2005]
- N120S (the mutation releases the enzyme from ADP and GDP inhibition and significantly increases its sensitivity to inorganic phosphate activation); Bacillus amyloliquefaciens [Zakataeva 2012]
- N203A (KM-value for ATP is 5.6fold higher than wild-type value); Bacillus subtilis [Hove-Jensen 2005]
- P200A (KM-value for ATP is 1.5fold lower than wild-type value); Bacillus subtilis [Hove-Jensen 2005]
- P202A (KM-value for ATP is 1.5fold higher than wild-type value); Bacillus subtilis [Hove-Jensen 2005]
- R198A (KM-value for ATP is nearly identical to wild-type value); Bacillus subtilis [Hove-Jensen 2005]
- R199A (maximal velocity is reduced more than 24000fold compared to wild-type enzyme. The KM-values for ATP and ribose 5-phosphate are unchanged); Bacillus subtilis [Hove-Jensen 2005]
- R201A (KM-value for ATP is 2.9fold higher than wild-type value); Bacillus subtilis [Hove-Jensen 2005]
- S132A (the mutants show altered ligand binding and regulation at the allosteric site compared to the wild-type enzyme, comparison of crystal structures, overview); Homo sapiens [Li 2007]
- V142L (the mutation is associated with uric acid overproduction without gout but with developmental delay, hypotonia, hearing loss, and recurrent respiratory infections in human. The mutation affects both allosteric sites that are involved in inhibition of the enzyme and the ATP-binding site); Homo sapiens [Moran 2012]
- V204A (KM-value for ATP is nearly identical to wild-type value); Bacillus subtilis [Hove-Jensen 2005]
- V207A (KM-value for ATP is 1.2fold lower than wild-type value); Bacillus subtilis [Hove-Jensen 2005]
- Y146M (the mutants show altered ligand binding and regulation at the allosteric site compared to the wild-type enzyme, comparison of crystal structures, overview); Homo sapiens [Li 2007]

References:
[Kian 1999] Kian, I.A.; Etingof, R.N. Purine biosynthesis de novo in bovine retina: purification and characterization of amidophosphoribosyl transferase and phosphoribosyl pyrophosphate synthetase (1999), Biochemistry, 64, 648-651.
[Switzer 1969] Switzer, R.L. Regulation and mechanism of phosphoribosylpyrophosphate synthetase. I. Purification and properties of the enzyme from Salmonella typhimurium (1969), J. Biol. Chem., 244, 2854-2863.
[Ashihara 1977] Ashihara, H. Characterization of phosphoribosylpyrophosphate synthetase from spinach leaves (1977), Z. Pflanzenphysiol., 83, 379-392.
[Switzer 1974] Switzer, R.L. Phosphoribosylpyrophosphate synthetase and related pyrophosphokinases (1974), The Enzymes,3rd Ed. (Boyer,P. D. ,ed. ), 10, 607-629.
[Switzer 1978] Switzer, R.L.; Gibson, K.J. Phosphoribosylpyrophosphate synthetase (ribose-5-phosphate pyrophosphokinase) from Salmonella typhimurium (1978), Methods Enzymol., 51, 3-11.
[Roth 1978] Roth, D.G.; White, C.; Deuel, T.F. Ribosephosphate pyrophosphokinase (rat liver) (1978), Methods Enzymol., 51, 12-17.
[Arnvig 1990] Arnvig, K.; Hove-Jensen, B.; Switzer, R.L. Purification and properties of phosphoribosyl-diphosphate synthetase from Bacillus subtilis (1990), Eur. J. Biochem., 192, 195-200.
[Ishijima 1991] Ishijima, S.; Kita, K.; Ahmad, I.; Ishizuka, T.; Taira, M.; Tatibana, M. Expression of rat phosphoribosylpyrophosphate synthetase subunits I and II in Escherichia coli. Isolation and characterization of the recombinant isoforms (1991), J. Biol. Chem., 266, 15693-15697.
[Roth 1974] Roth, D.G.; Shelton, E.; Deuel, T.F. Purification and properties of phosphoribosyl pyrophosphate synthetase from rat liver (1974), J. Biol. Chem., 249, 291-296.
[Fox 1972] Fox, I.H.; Kelley, W.N. Human phosphoribosylpyrophosphate synthetase. Kinetic mechanism and end product inhibition (1972), J. Biol. Chem., 247, 2126-2131.
[Nosal 1993] Nosal, J.M.; Switzer, R.L.; Becker, M.A. Overexpression, purification, and characterization of recombinant human 5-phosphoribosyl-1-pyrophosphate synthetase isozymes I and II (1993), J. Biol. Chem., 268, 10168-10175.
[Becker 1975] Becker, M.A.; Kostel, P.J.; Meyer, L.J. Human phosphoribosylpyrophosphate synthetase. Comparison of purified normal and mutant enzymes (1975), J. Biol. Chem., 250, 6822-6830.
[Kita 1989] Kita, K.; Otsuki, T.; Ishizuka, T.; Tatibana, M. Rat liver phosphoribosyl pyrophosphate synthetase: existence of the purified enzyme as heterogeneous aggregates and identification of the catalytic subunit (1989), J. Biochem., 105, 736-741.
[Green 1973] Green, C.D.; Martin, D.W. Characterization of a feedback-resistant phosphoribosylpyrophosphate synthetase from cultured, mutagenized hepatoma cells that overproduce purines (1973), Proc. Natl. Acad. Sci. USA, 70, 3698-3702.
[Balzarini 1995] Balzarini, J.; Nave, J.F.; Becker, M.A.; Tatibana, M.; De Clercq, E. Kinetic properties of adenine nucleotide analogs against purified 5-phosphoribosyl-1-pyrophosphate synthetase from E. coli, rat liver and human erythrocytes (1995), Nucleosides Nucleotides, 14, 1861-1871.
[Okada 1998] Okada, N.N.; Ishizuka, T.; Isogai, E.; Suzuki, N.; Tatibana, M. Variation of phosphoribosylpyrophosphate synthetase activity in human cells (1998), Biochem. Mol. Biol. Int., 44, 1059-1067.
[Sonoda 1997] Sonoda, T.; Kita, K.; Ishijima, S.; Ishizuka, T.; Ahmad, I.; Tatibana, M. Kinetic and regulatory properties of rat liver phosphoribosylpyrophosphate synthetase complex are partly distinct from those of isolated recombinant component catalytic subunits (1997), J. Biochem., 122, 635-640.
[Ishijima 1997] Ishijima, S.; Asai, T.; Kita, K.; Sonoda, T.; Tatibana, M. Partial reconstitution of mammalian phosphoribosylpyrophosphate synthetase in Escherichia coli cells. Coexpression of catalytic subunits with the 39-kDa associated protein leads to formation of soluble multimeric complexes of various compositions (1997), Biochim. Biophys. Acta, 1342, 28-36.
[Becker 2001] Becker, M.A. Phosphoribosylpyrophosphate synthetase and the regulation of phosphoribosylpyrophosphate production in human cells (2001), Prog. Nucleic Acid Res. Mol. Biol., 69, 115-148.
[Tatibana 1995] Tatibana, M.; Kita, K.; Taira, M.; Ishijima, S.; Sonoda, T.; Ishizuka, T.; Iizasa, T.; Ahmad, I. Mammalian phosphoribosyl-pyrophosphate synthetase (1995), Adv. Enzyme Regul., 35, 229-249.
[Becker 1996] Becker, M.A.; Taylor, W.; Smith, P.R.; Ahmed, M. Overexpression of the normal phosphoribosylpyrophosphate synthetase 1 isoform underlies catalytic superactivity of human phosphoribosylpyrophosphate synthetase (1996), J. Biol. Chem., 271, 19894-19899.
[Gallois 1997] Gallois, R.; Prevot, J.C.; Clement, A.; Jacob, J.L. Purification and characterization of phosphoribosylpyrophosphate synthetase from rubber tree latex (1997), Plant Physiol., 115, 847-852.
[Krath 1999] Krath, B.N.; Hove-Jensen, B. Organellar and cytosolic localization of four phosphoribosyl diphosphate synthase isozymes in spinach (1999), Plant Physiol., 119, 497-506.
[Krath 2001b] Krath, B.N.; Hove-Jensen, B. Class II recombinant phosphoribosyl diphosphate synthase from spinach. Phosphate independence and diphosphoryl donor specificity (2001), J. Biol. Chem., 276, 17851-17856.
[Kaida 2005] Kaida, A.; Ariumi, Y.; Baba, K.; Matsubae, M.; Takao, T.; Shimotohno, K. Identification of a novel p300-specific-associating protein, PRS1 (phosphoribosylpyrophosphate synthetase subunit 1) (2005), Biochem. J., 391, 239-247.
[Hove-Jensen 2004a] Hove-Jensen, B.; McGuire, J.N. Surface exposed amino acid differences between mesophilic and thermophilic phosphoribosyl diphosphate synthase (2004), Eur. J. Biochem., 271, 4526-4533.
[Hove-Jensen 2005] Hove-Jensen, B.; Bentsen, A.K.; Harlow, K.W. Catalytic residues Lys197 and Arg199 of Bacillus subtilis phosphoribosyl diphosphate synthase. Alanine-scanning mutagenesis of the flexible catalytic loop (2005), FEBS J., 272, 3631-3639.
[de Brouwer 2007] de Brouwer, A.P.; Williams, K.L.; Duley, J.A.; van Kuilenburg, A.B.; Nabuurs, S.B.; Egmont-Petersen, M.; Lugtenberg, D.; Zoetekouw, L.; Banning, M.J.; Roeffen, M.; Hamel, B.C.; Weaving, L.; Ouvrier, R.A.; Donald, J.A.; Wevers, R.A.; Christodoulou, J.; van Bokhoven, H. Arts syndrome is caused by loss-of-function mutations in PRPS1 (2007), Am. J. Hum. Genet., 81, 507-518.
[Kim 2007] Kim, H.J.; Sohn, K.M.; Shy, M.E.; Krajewski, K.M.; Hwang, M.; Park, J.H.; Jang, S.Y.; Won, H.H.; Choi, B.O.; Hong, S.H.; Kim, B.J.; Suh, Y.L.; Ki, C.S.; Lee, S.Y.; Kim, S.H.; Kim, J.W. Mutations in PRPS1, which encodes the phosphoribosyl pyrophosphate synthetase enzyme critical for nucleotide biosynthesis, cause hereditary peripheral neuropathy with hearing loss and optic neuropathy (cmtx5) (2007), Am. J. Hum. Genet., 81, 552-558.
[Li 2007] Li, S.; Lu, Y.; Peng, B.; Ding, J. Crystal structure of human phosphoribosylpyrophosphate synthetase 1 reveals a novel allosteric site (2007), Biochem. J., 401, 39-47.
[Jimenez 2008] Jimenez, A.; Santos, M.A.; Revuelta, J.L. Phosphoribosyl pyrophosphate synthetase activity affects growth and riboflavin production in Ashbya gossypii (2008), BMC Biotechnol., 8, 67.
[Koslowsky 2008] Koslowsky, S.; Riegler, H.; Bergmueller, E.; Zrenner, R. Higher biomass accumulation by increasing phosphoribosylpyrophosphate synthetase activity in Arabidopsis thaliana and Nicotiana tabacum (2008), Plant Biotechnol. J., 6, 281-294.
[Moran 2012] Moran, R.; Kuilenburg, A.B.; Duley, J.; Nabuurs, S.B.; Retno-Fitri, A.; Christodoulou, J.; Roelofsen, J.; Yntema, H.G.; Friedman, N.R.; van Bokhoven, H.; de Brouwer, A.P. Phosphoribosylpyrophosphate synthetase superactivity and recurrent infections is caused by a p.Val142Leu mutation in PRS-I (2012), Am. J. Med. Genet. A, 158A, 455-460.
[Zakataeva 2012] Zakataeva, N.P.; Romanenkov, D.V.; Skripnikova, V.S.; Vitushkina, M.V.; Livshits, V.A.; Kivero, A.D.; Novikova, A.E. Wild-type and feedback-resistant phosphoribosyl pyrophosphate synthetases from Bacillus amyloliquefaciens: purification, characterization, and application to increase purine nucleoside production (2012), Appl. Microbiol. Biotechnol., 93, 2023-2033.
[Alderwick 2011] Alderwick, L.J.; Lloyd, G.S.; Lloyd, A.J.; Lovering, A.L.; Eggeling, L.; Besra, G.S. Biochemical characterization of the Mycobacterium tuberculosis phosphoribosyl-1-pyrophosphate synthetase (2011), Glycobiology, 21, 410-425.
[Koenigsknecht 2010] Koenigsknecht, M.; Fenlon, L.; Downs, D. Phosphoribosylpyrophosphate synthetase (PrsA) variants alter cellular pools of ribose 5-phosphate and influence thiamine synthesis in Salmonella enterica (2010), Microbiology, 156, 950-959.
[Zhong 2012] Zhong, G.; Wei, W.; Guan, Q.; Ma, Z.; Wei, H.; Xu, X.; Zhang, S.; Lu, L. Phosphoribosyl pyrophosphate synthetase, as a suppressor of the sepH mutation in Aspergillus nidulans, is required for the proper timing of septation (2012), Mol. Microbiol., 86, 894-907.
[Hong 2013] Hong, S.; Zhou, D.; Chen, C.; Wang, W.; Lv, Y.; Ye, Y.; Zou, P.; Yv, J.; Chang, X.; Yv, X.; Shi, L.; Ma, L.; Sun, Y.; Zhang, D.; Shen, B.; Zhu, C. Ribose-phosphate pyrophosphokinase 1 (PRPS1) associated with deltamethrin resistance in Culex pipiens pallens (2013), Parasitol. Res., 112, 847-854.
[Lucarelli 2010] Lucarelli, A.P.; Buroni, S.; Pasca, M.R.; Rizzi, M.; Cavagnino, A.; Valentini, G.; Riccardi, G.; Chiarelli, L.R. Mycobacterium tuberculosis phosphoribosylpyrophosphate synthetase: biochemical features of a crucial enzyme for mycobacterial cell wall biosynthesis (2010), PLoS ONE, 5, e15494.
[Breda 2012] Breda, A.; Martinelli, L.K.; Bizarro, C.V.; Rosado, L.A.; Borges, C.B.; Santos, D.S.; Basso, L.A. Wild-type phosphoribosylpyrophosphate synthase (PRS) from Mycobacterium tuberculosis: a bacterial class II PRS? (2012), PLoS ONE, 7, e39245.
[Timofeev 2015] Timofeev, V.; Abramchik, Y.; Zhukhlistova, N.; Kuranova, I. Crystallization and preliminary X-ray diffraction study of phosphoribosyl pyrophosphate synthetase from E. coli (2015), Crystallogr. Rep., 60, 685-688.
[Bibi 2016] Bibi, T.; Perveen, S.; Aziz, I.; Bashir, Q.; Rashid, N.; Imanaka, T.; Akhtar, M. Pcal_1127, a highly stable and efficient ribose-5-phosphate pyrophosphokinase from Pyrobaculum calidifontis (2016), Extremophiles, 20, 821-830.
[Yu 2017] Yu, H.; Zhang, Y.; Zhang, D.; Lu, Y.; He, H.; Zheng, F.; Wang, M. Identification of a ribose-phosphate pyrophosphokinase that can interact in vivo with the anaphase promoting complex/cyclosome (2017), Int. J. Mol. Sci., 18, 617 .
[Jiang 2017] Jiang, P.; Wei, W.F.; Zhong, G.W.; Zhou, X.G.; Qiao, W.R.; Fisher, R.; Lu, L. The function of the three phosphoribosyl pyrophosphate synthetase (Prs) genes in hyphal growth and conidiation in Aspergillus nidulans (2017), Microbiology, 163, 218-232 .
[Donini 2017] Donini, S.; Garavaglia, S.; Ferraris, D.M.; Miggiano, R.; Mori, S.; Shibayama, K.; Rizzi, M. Biochemical and structural investigations on phosphoribosylpyrophosphate synthetase from Mycobacterium smegmatis (2017), PLoS ONE, 12, e0175815 .
[Esipov 2016] Esipov, R.; Abramchik, Y.; Fateev, I.; Muravyova, T.; Artemova, K.; Konstantinova, I.; Kuranova, I.; Miroshnikov, A. Recombinant phosphoribosyl pyrophosphate synthetases from Thermus thermophilus HB27 Isolation and properties (2016), Russ. J. Bioorg. Chem., 42, 512-521 .
[Pei 2016] Pei, W.; Xu, L.; Varshney, G.K.; Carrington, B.; Bishop, K.; Jones, M.; Huang, S.C.; Idol, J.; Pretorius, P.R.; Beirl, A.; Schimmenti, L.A.; Kindt, K.S.; Sood, R.; Burgess, S.M. Additive reductions in zebrafish PRPS1 activity result in a spectrum of deficiencies modeling several human PRPS1-associated diseases (2016), Sci. Rep., 6, 29946 .